Organism: Shewanella baltica (strain OS155 / ATCC BAA-1091)

Sub-pathway: alpha-ribazole from 5,6-dimethylbenzimidazole
Step 1 of 2: Nicotinate-nucleotide--dimethylbenzimidazole phosphoribosyltransferase, gene cobT (Sbal_3364), UniProt A3D7X8, EC 2.4.2.21
  5,6-dimethylbenzimidazole + nicotinate beta-D-ribonucleotide = alpha-ribazole 5'-phosphate + nicotinate + H(+) [RHEA:11196]
  Function: Catalyzes the synthesis of alpha-ribazole-5'-phosphate from nicotinate mononucleotide (NAMN) and 5,6-dimethylbenzimidazole (DMB).
  Evidence for the pathway: by sequence model

Pathway: alpha-ribazole biosynthesis (nucleoside biosynthesis) in Shewanella baltica (strain OS155 / ATCC BAA-1091).
